SLC25A20 (solute carrier family 25 (carnitine/acylcarnitine translocase), member 20)
Signalling relations curated in SPIKE. Organism: Homo sapiens.

Interacts with: CRAMP1 (Y2H) [PMID 16169070]; JPT2 (IP) [PMID 16169070]